7'-Isothiocyanato-11-hydroxy-1',1'-dimethylheptylhexahydrocannabinol
Homo sapiens, Comparative Toxicogenomics Database, MeSH C507046

7'-Isothiocyanato-11-hydroxy-1',1'-dimethylheptylhexahydrocannabinol binds to protein:
- CNR1 (PMID 28678776)

Interactions in context:
- 7'-Isothiocyanato-11-hydroxy-1',1'-dimethylheptylhexahydrocannabinol analog inhibits the reaction [3-(2-hydroxy-4-(1,1-dimethylheptyl)phenyl)-4-(3-hydroxypropyl)cyclohexanol binds to CNR1 protein] (PMID 16157695)
- 7'-Isothiocyanato-11-hydroxy-1',1'-dimethylheptylhexahydrocannabinol inhibits the reaction [3-(2-hydroxy-4-(1,1-dimethylheptyl)phenyl)-4-(3-hydroxypropyl)cyclohexanol binds to CNR1 protein] (PMID 16157695)
